RIN1: pathway-derived functional interactions
Reactome functional interaction network. Organism: Homo sapiens.

RIN1 acts on [activation, catalysis] RAB5A.
RIN1 acts on [catalysis] CHM, CHML, GDI1, GDI2.
RIN1 is acted on by [activation] HRAS, KRAS, NRAS.